Curated chemical-gene interactions, Comparative Toxicogenomics Database
Organism: organism not stated

Interactions in context:
- [CYP3A4 protein mutant form co-treated with cumene hydroperoxide] results in increased chemical synthesis of the compound (PMID 16987939)
- [CYP3A4 protein mutant form co-treated with NADP] results in increased chemical synthesis of the compound (PMID 16987939)
- CYP3A4 protein mutant form results in increased chemical synthesis of the compound (PMID 16987939)

Compound: 6 beta-hydroxytestosterone (MeSH C025591)
